Cardiolipin synthase C (clsC, b1046, UniProt P75919) (part 4 of 4)

Organism: Escherichia coli K-12 MG1655

Metabolites
CL(16:0/19:0cycv8c/14:0/19:0cycv8c); CL(16:0/19:0cycv8c/16:0/14:0); CL(16:0/19:0cycv8c/16:0/17:0cycw7c); CL(16:0/19:0cycv8c/16:1(9Z)/16:1(9Z)); CL(16:0/19:0cycv8c/16:1(9Z)/19:0cycv8c); CL(16:0/19:0cycv8c/17:0cycw7c/16:0); CL(16:0/19:0cycv8c/17:0cycw7c/17:0cycw7c); CL(16:0/19:0cycv8c/17:0cycw7c/19:0cycv8c); CL(16:0/19:0cycv8c/18:1(9Z)/18:1(9Z)); CL(16:0/19:0cycv8c/18:1(9Z)/19:0cycv8c); CL(16:0/19:0cycv8c/19:0cycv8c/14:0); CL(16:0/19:0cycv8c/19:0cycv8c/16:1(9Z)); CL(16:0/19:0cycv8c/19:0cycv8c/17:0cycw7c); CL(16:0/19:0cycv8c/19:0cycv8c/18:1(9Z)); CL(16:1(9Z)/10:0/14:0/14:0); CL(16:1(9Z)/12:0/12:0/12:0); CL(16:1(9Z)/14:0(3-OH)/14:0/14:0); CL(16:1(9Z)/14:0/14:0/16:1(9Z)); CL(16:1(9Z)/14:0/14:0/18:1(9Z)); CL(16:1(9Z)/14:0/14:0/19:0cycv8c); CL(16:1(9Z)/14:0/16:1(9Z)/14:0); CL(16:1(9Z)/14:0/17:0cycw7c/17:0cycw7c); CL(16:1(9Z)/14:0/18:1(9Z)/14:0); CL(16:1(9Z)/14:0/18:1(9Z)/18:1(9Z)); CL(16:1(9Z)/14:0/19:0cycv8c/14:0); CL(16:1(9Z)/14:0/19:0cycv8c/19:0cycv8c); CL(16:1(9Z)/15:0cyclo/14:0/15:0cyclo); CL(16:1(9Z)/15:0cyclo/14:0/16:1(9Z)); CL(16:1(9Z)/15:0cyclo/15:0cyclo/14:0); CL(16:1(9Z)/15:0cyclo/15:0cyclo/17:0cycw7c); CL(16:1(9Z)/15:0cyclo/15:0cyclo/18:1(9Z)); CL(16:1(9Z)/15:0cyclo/15:0cyclo/19:0cycv8c); CL(16:1(9Z)/15:0cyclo/16:0/16:1(9Z)); CL(16:1(9Z)/15:0cyclo/16:1(9Z)/14:0); CL(16:1(9Z)/15:0cyclo/16:1(9Z)/15:0cyclo); CL(16:1(9Z)/15:0cyclo/16:1(9Z)/16:0); CL(16:1(9Z)/15:0cyclo/16:1(9Z)/16:1(9Z)); CL(16:1(9Z)/15:0cyclo/16:1(9Z)/17:0cycw7c); CL(16:1(9Z)/15:0cyclo/16:1(9Z)/18:1(9Z)); CL(16:1(9Z)/15:0cyclo/16:1(9Z)/19:0cycv8c); CL(16:1(9Z)/15:0cyclo/17:0cycw7c/15:0cyclo); CL(16:1(9Z)/15:0cyclo/17:0cycw7c/16:1(9Z)); CL(16:1(9Z)/15:0cyclo/17:0cycw7c/17:0cycw7c); CL(16:1(9Z)/15:0cyclo/18:1(9Z)/15:0cyclo); CL(16:1(9Z)/15:0cyclo/18:1(9Z)/16:1(9Z)); CL(16:1(9Z)/15:0cyclo/18:1(9Z)/18:1(9Z)); CL(16:1(9Z)/15:0cyclo/19:0cycv8c/15:0cyclo); CL(16:1(9Z)/15:0cyclo/19:0cycv8c/16:1(9Z)); CL(16:1(9Z)/15:0cyclo/19:0cycv8c/19:0cycv8c); CL(16:1(9Z)/16:0/14:0/14:0); CL(16:1(9Z)/16:0/14:0/16:0); CL(16:1(9Z)/16:0/14:0/16:1(9Z)); CL(16:1(9Z)/16:0/16:0/14:0); CL(16:1(9Z)/16:0/16:0/17:0cycw7c); CL(16:1(9Z)/16:0/16:0/18:1(9Z)); CL(16:1(9Z)/16:0/16:0/19:0cycv8c); CL(16:1(9Z)/16:0/16:1(9Z)/14:0); CL(16:1(9Z)/16:0/16:1(9Z)/16:0); CL(16:1(9Z)/16:0/16:1(9Z)/16:1(9Z)); CL(16:1(9Z)/16:0/16:1(9Z)/17:0cycw7c); CL(16:1(9Z)/16:0/16:1(9Z)/18:1(9Z)); CL(16:1(9Z)/16:0/17:0cycw7c/16:0); CL(16:1(9Z)/16:0/17:0cycw7c/16:1(9Z)); CL(16:1(9Z)/16:0/17:0cycw7c/17:0cycw7c); CL(16:1(9Z)/16:0/18:1(9Z)/16:0); CL(16:1(9Z)/16:0/18:1(9Z)/16:1(9Z)); CL(16:1(9Z)/16:0/18:1(9Z)/18:1(9Z)); CL(16:1(9Z)/16:0/19:0cycv8c/16:0); CL(16:1(9Z)/16:0/19:0cycv8c/16:1(9Z)); CL(16:1(9Z)/16:0/19:0cycv8c/19:0cycv8c); CL(16:1(9Z)/16:1(9Z)/14:0/14:0); CL(16:1(9Z)/16:1(9Z)/14:0/15:0cyclo); CL(16:1(9Z)/16:1(9Z)/14:0/16:0); CL(16:1(9Z)/16:1(9Z)/14:0/16:1(9Z)); CL(16:1(9Z)/16:1(9Z)/14:0/17:0cycw7c); CL(16:1(9Z)/16:1(9Z)/14:0/18:1(9Z)); CL(16:1(9Z)/16:1(9Z)/14:0/19:0cycv8c); CL(16:1(9Z)/16:1(9Z)/16:1(9Z)/14:0); CL(16:1(9Z)/16:1(9Z)/16:1(9Z)/17:0cycw7c); CL(16:1(9Z)/16:1(9Z)/16:1(9Z)/18:1(9Z)); CL(16:1(9Z)/16:1(9Z)/16:1(9Z)/19:0cycv8c); CL(16:1(9Z)/16:1(9Z)/17:0cycw7c/14:0); CL(16:1(9Z)/16:1(9Z)/17:0cycw7c/15:0cyclo); CL(16:1(9Z)/16:1(9Z)/17:0cycw7c/16:0); CL(16:1(9Z)/16:1(9Z)/17:0cycw7c/16:1(9Z)); CL(16:1(9Z)/16:1(9Z)/17:0cycw7c/17:0cycw7c); CL(16:1(9Z)/16:1(9Z)/17:0cycw7c/18:1(9Z)); CL(16:1(9Z)/16:1(9Z)/17:0cycw7c/19:0cycv8c); CL(16:1(9Z)/16:1(9Z)/18:1(9Z)/14:0); CL(16:1(9Z)/16:1(9Z)/18:1(9Z)/15:0cyclo); CL(16:1(9Z)/16:1(9Z)/18:1(9Z)/16:0); CL(16:1(9Z)/16:1(9Z)/18:1(9Z)/16:1(9Z)); CL(16:1(9Z)/16:1(9Z)/18:1(9Z)/17:0cycw7c); CL(16:1(9Z)/16:1(9Z)/18:1(9Z)/18:1(9Z)); CL(16:1(9Z)/16:1(9Z)/18:1(9Z)/19:0cycv8c); CL(16:1(9Z)/16:1(9Z)/19:0cycv8c/14:0); CL(16:1(9Z)/16:1(9Z)/19:0cycv8c/15:0cyclo); CL(16:1(9Z)/16:1(9Z)/19:0cycv8c/16:0); CL(16:1(9Z)/16:1(9Z)/19:0cycv8c/16:1(9Z)); CL(16:1(9Z)/16:1(9Z)/19:0cycv8c/17:0cycw7c); CL(16:1(9Z)/16:1(9Z)/19:0cycv8c/18:1(9Z)); CL(16:1(9Z)/16:1(9Z)/19:0cycv8c/19:0cycv8c); CL(16:1(9Z)/17:0cycw7c/14:0/16:1(9Z)); CL(16:1(9Z)/17:0cycw7c/14:0/17:0cycw7c); CL(16:1(9Z)/17:0cycw7c/16:1(9Z)/14:0); CL(16:1(9Z)/17:0cycw7c/16:1(9Z)/17:0cycw7c); CL(16:1(9Z)/17:0cycw7c/17:0cycw7c/14:0); CL(16:1(9Z)/17:0cycw7c/17:0cycw7c/16:1(9Z)); CL(16:1(9Z)/17:0cycw7c/17:0cycw7c/17:0cycw7c); CL(16:1(9Z)/17:0cycw7c/17:0cycw7c/18:1(9Z)); CL(16:1(9Z)/17:0cycw7c/17:0cycw7c/19:0cycv8c); CL(16:1(9Z)/17:0cycw7c/18:1(9Z)/17:0cycw7c); CL(16:1(9Z)/17:0cycw7c/18:1(9Z)/18:1(9Z)); CL(16:1(9Z)/17:0cycw7c/19:0cycv8c/17:0cycw7c); CL(16:1(9Z)/17:0cycw7c/19:0cycv8c/19:0cycv8c); CL(16:1(9Z)/18:1(9Z)/14:0/14:0); CL(16:1(9Z)/18:1(9Z)/14:0/16:1(9Z)); CL(16:1(9Z)/18:1(9Z)/14:0/18:1(9Z)); CL(16:1(9Z)/18:1(9Z)/16:1(9Z)/14:0); CL(16:1(9Z)/18:1(9Z)/16:1(9Z)/17:0cycw7c); CL(16:1(9Z)/18:1(9Z)/16:1(9Z)/18:1(9Z)); CL(16:1(9Z)/18:1(9Z)/16:1(9Z)/19:0cycv8c); CL(16:1(9Z)/18:1(9Z)/17:0cycw7c/16:1(9Z)); CL(16:1(9Z)/18:1(9Z)/17:0cycw7c/17:0cycw7c); CL(16:1(9Z)/18:1(9Z)/17:0cycw7c/18:1(9Z)); CL(16:1(9Z)/18:1(9Z)/18:1(9Z)/14:0); CL(16:1(9Z)/18:1(9Z)/18:1(9Z)/16:1(9Z)); CL(16:1(9Z)/18:1(9Z)/18:1(9Z)/17:0cycw7c); CL(16:1(9Z)/18:1(9Z)/18:1(9Z)/18:1(9Z)); CL(16:1(9Z)/18:1(9Z)/18:1(9Z)/19:0cycv8c); CL(16:1(9Z)/18:1(9Z)/19:0cycv8c/16:1(9Z)); CL(16:1(9Z)/18:1(9Z)/19:0cycv8c/18:1(9Z)); CL(16:1(9Z)/18:1(9Z)/19:0cycv8c/19:0cycv8c); CL(16:1(9Z)/19:0/14:0/14:0); CL(16:1(9Z)/19:0/16:0/16:0); CL(16:1(9Z)/19:0/16:1(9Z)/19:0); CL(16:1(9Z)/19:0cycv8c/14:0/14:0); CL(16:1(9Z)/19:0cycv8c/14:0/16:1(9Z)); CL(16:1(9Z)/19:0cycv8c/14:0/19:0cycv8c); CL(16:1(9Z)/19:0cycv8c/16:1(9Z)/14:0); CL(16:1(9Z)/19:0cycv8c/16:1(9Z)/17:0cycw7c); CL(16:1(9Z)/19:0cycv8c/16:1(9Z)/19:0cycv8c); CL(16:1(9Z)/19:0cycv8c/17:0cycw7c/16:1(9Z)); CL(16:1(9Z)/19:0cycv8c/17:0cycw7c/17:0cycw7c); CL(16:1(9Z)/19:0cycv8c/17:0cycw7c/19:0cycv8c); CL(16:1(9Z)/19:0cycv8c/18:1(9Z)/18:1(9Z)); CL(16:1(9Z)/19:0cycv8c/18:1(9Z)/19:0cycv8c); CL(16:1(9Z)/19:0cycv8c/19:0cycv8c/14:0); CL(16:1(9Z)/19:0cycv8c/19:0cycv8c/16:1(9Z)); CL(16:1(9Z)/19:0cycv8c/19:0cycv8c/17:0cycw7c); CL(16:1(9Z)/19:0cycv8c/19:0cycv8c/18:1(9Z)); CL(17:0/16:1(9Z)/14:0/14:0); CL(17:0/16:1(9Z)/16:0/16:0); CL(17:0cycw7c/10:0(3-OH)/10:0/10:0); CL(17:0cycw7c/10:0(3-OH)/14:0/14:0); CL(17:0cycw7c/10:0/14:0/14:0); CL(17:0cycw7c/12:0(3-OH)/12:0/12:0); CL(17:0cycw7c/12:0/12:0/12:0); CL(17:0cycw7c/15:0cyclo/14:0/14:0); CL(17:0cycw7c/15:0cyclo/14:0/17:0cycw7c); CL(17:0cycw7c/15:0cyclo/16:0/17:0cycw7c); CL(17:0cycw7c/15:0cyclo/16:1(9Z)/17:0cycw7c); CL(17:0cycw7c/15:0cyclo/17:0cycw7c/14:0); CL(17:0cycw7c/15:0cyclo/17:0cycw7c/15:0cyclo); CL(17:0cycw7c/15:0cyclo/17:0cycw7c/16:0); CL(17:0cycw7c/15:0cyclo/17:0cycw7c/16:1(9Z)); CL(17:0cycw7c/15:0cyclo/17:0cycw7c/17:0cycw7c); CL(17:0cycw7c/15:0cyclo/17:0cycw7c/18:1(9Z)); CL(17:0cycw7c/15:0cyclo/17:0cycw7c/19:0cycv8c); CL(17:0cycw7c/15:0cyclo/18:1(9Z)/17:0cycw7c); CL(17:0cycw7c/15:0cyclo/19:0cycv8c/17:0cycw7c); CL(17:0cycw7c/16:0/14:0/16:0); CL(17:0cycw7c/16:0/14:0/17:0cycw7c); CL(17:0cycw7c/16:0/16:0/14:0); CL(17:0cycw7c/16:0/16:1(9Z)/17:0cycw7c); CL(17:0cycw7c/16:0/17:0cycw7c/14:0); CL(17:0cycw7c/16:0/17:0cycw7c/16:0); CL(17:0cycw7c/16:0/17:0cycw7c/16:1(9Z)); CL(17:0cycw7c/16:0/17:0cycw7c/17:0cycw7c); CL(17:0cycw7c/16:0/17:0cycw7c/18:1(9Z)); CL(17:0cycw7c/16:0/17:0cycw7c/19:0cycv8c); CL(17:0cycw7c/16:0/18:1(9Z)/17:0cycw7c); CL(17:0cycw7c/16:0/19:0cycv8c/17:0cycw7c); CL(17:0cycw7c/16:1(9Z)/14:0/16:1(9Z)); CL(17:0cycw7c/16:1(9Z)/14:0/17:0cycw7c); CL(17:0cycw7c/16:1(9Z)/16:1(9Z)/14:0); CL(17:0cycw7c/16:1(9Z)/17:0cycw7c/14:0); CL(17:0cycw7c/16:1(9Z)/17:0cycw7c/16:1(9Z)); CL(17:0cycw7c/16:1(9Z)/17:0cycw7c/17:0cycw7c); CL(17:0cycw7c/16:1(9Z)/17:0cycw7c/18:1(9Z)); CL(17:0cycw7c/16:1(9Z)/17:0cycw7c/19:0cycv8c); CL(17:0cycw7c/16:1(9Z)/18:1(9Z)/17:0cycw7c); CL(17:0cycw7c/16:1(9Z)/19:0cycv8c/17:0cycw7c); CL(17:0cycw7c/17:0cycw7c/14:0/15:0cyclo); CL(17:0cycw7c/17:0cycw7c/14:0/16:0); CL(17:0cycw7c/17:0cycw7c/14:0/16:1(9Z)); CL(17:0cycw7c/17:0cycw7c/14:0/17:0cycw7c); CL(17:0cycw7c/17:0cycw7c/14:0/18:1(9Z)); CL(17:0cycw7c/17:0cycw7c/14:0/19:0cycv8c); CL(17:0cycw7c/17:0cycw7c/17:0cycw7c/14:0); CL(17:0cycw7c/17:0cycw7c/17:0cycw7c/17:0cycw7c); CL(17:0cycw7c/18:1(9Z)/14:0/14:0); CL(17:0cycw7c/18:1(9Z)/14:0/17:0cycw7c); CL(17:0cycw7c/18:1(9Z)/14:0/18:1(9Z)); CL(17:0cycw7c/18:1(9Z)/17:0cycw7c/14:0); CL(17:0cycw7c/18:1(9Z)/17:0cycw7c/17:0cycw7c); CL(17:0cycw7c/18:1(9Z)/17:0cycw7c/18:1(9Z)); CL(17:0cycw7c/18:1(9Z)/17:0cycw7c/19:0cycv8c); CL(17:0cycw7c/18:1(9Z)/18:1(9Z)/14:0); CL(17:0cycw7c/18:1(9Z)/19:0cycv8c/17:0cycw7c); CL(17:0cycw7c/19:0cycv8c/14:0/14:0); CL(17:0cycw7c/19:0cycv8c/14:0/17:0cycw7c); CL(17:0cycw7c/19:0cycv8c/14:0/19:0cycv8c); CL(17:0cycw7c/19:0cycv8c/17:0cycw7c/14:0); CL(17:0cycw7c/19:0cycv8c/17:0cycw7c/19:0cycv8c); CL(17:0cycw7c/19:0cycv8c/19:0cycv8c/14:0); CL(18:0/10:0/10:0/10:0); CL(18:0/12:0/12:0/12:0); CL(18:1(11Z)/10:0/10:0/10:0); CL(18:1(11Z)/12:0/12:0/12:0); CL(18:1(11Z)/17:0/14:0/14:0); CL(18:1(11Z)/19:0/14:0/14:0); CL(18:1(11Z)/19:0/19:0/19:0); CL(18:1(9Z)/14:0/14:0/14:0); CL(18:1(9Z)/14:0/14:0/17:0cycw7c); CL(18:1(9Z)/14:0/14:0/18:1(9Z)); CL(18:1(9Z)/14:0/14:0/19:0cycv8c); CL(18:1(9Z)/14:0/17:0cycw7c/14:0); CL(18:1(9Z)/14:0/17:0cycw7c/17:0cycw7c); CL(18:1(9Z)/14:0/18:1(9Z)/14:0); CL(18:1(9Z)/14:0/19:0cycv8c/14:0); CL(18:1(9Z)/14:0/19:0cycv8c/19:0cycv8c); CL(18:1(9Z)/15:0cyclo/14:0/15:0cyclo); CL(18:1(9Z)/15:0cyclo/14:0/18:1(9Z)); CL(18:1(9Z)/15:0cyclo/15:0cyclo/14:0); CL(18:1(9Z)/15:0cyclo/15:0cyclo/17:0cycw7c); CL(18:1(9Z)/15:0cyclo/15:0cyclo/19:0cycv8c); CL(18:1(9Z)/15:0cyclo/16:0/18:1(9Z)); CL(18:1(9Z)/15:0cyclo/16:1(9Z)/18:1(9Z)); CL(18:1(9Z)/15:0cyclo/17:0cycw7c/15:0cyclo); CL(18:1(9Z)/15:0cyclo/17:0cycw7c/17:0cycw7c); CL(18:1(9Z)/15:0cyclo/17:0cycw7c/18:1(9Z)); CL(18:1(9Z)/15:0cyclo/18:1(9Z)/14:0); CL(18:1(9Z)/15:0cyclo/18:1(9Z)/15:0cyclo); CL(18:1(9Z)/15:0cyclo/18:1(9Z)/16:0); CL(18:1(9Z)/15:0cyclo/18:1(9Z)/16:1(9Z)); CL(18:1(9Z)/15:0cyclo/18:1(9Z)/17:0cycw7c); CL(18:1(9Z)/15:0cyclo/18:1(9Z)/18:1(9Z)); CL(18:1(9Z)/15:0cyclo/18:1(9Z)/19:0cycv8c); CL(18:1(9Z)/15:0cyclo/19:0cycv8c/15:0cyclo); CL(18:1(9Z)/15:0cyclo/19:0cycv8c/18:1(9Z)); CL(18:1(9Z)/15:0cyclo/19:0cycv8c/19:0cycv8c); CL(18:1(9Z)/16:0/14:0/14:0); CL(18:1(9Z)/16:0/14:0/16:0); CL(18:1(9Z)/16:0/14:0/18:1(9Z)); CL(18:1(9Z)/16:0/16:0/14:0); CL(18:1(9Z)/16:0/16:0/17:0cycw7c); CL(18:1(9Z)/16:0/16:0/19:0cycv8c); CL(18:1(9Z)/16:0/16:1(9Z)/18:1(9Z)); CL(18:1(9Z)/16:0/17:0cycw7c/16:0); CL(18:1(9Z)/16:0/17:0cycw7c/17:0cycw7c); CL(18:1(9Z)/16:0/17:0cycw7c/18:1(9Z)); CL(18:1(9Z)/16:0/18:1(9Z)/14:0); CL(18:1(9Z)/16:0/18:1(9Z)/16:0); CL(18:1(9Z)/16:0/18:1(9Z)/16:1(9Z)); CL(18:1(9Z)/16:0/18:1(9Z)/17:0cycw7c); CL(18:1(9Z)/16:0/18:1(9Z)/18:1(9Z)); CL(18:1(9Z)/16:0/18:1(9Z)/19:0cycv8c); CL(18:1(9Z)/16:0/19:0cycv8c/16:0); CL(18:1(9Z)/16:0/19:0cycv8c/18:1(9Z)); CL(18:1(9Z)/16:0/19:0cycv8c/19:0cycv8c); CL(18:1(9Z)/16:1(9Z)/14:0/14:0); CL(18:1(9Z)/16:1(9Z)/14:0/16:1(9Z)); CL(18:1(9Z)/16:1(9Z)/14:0/18:1(9Z)); CL(18:1(9Z)/16:1(9Z)/16:1(9Z)/14:0); CL(18:1(9Z)/16:1(9Z)/16:1(9Z)/17:0cycw7c); CL(18:1(9Z)/16:1(9Z)/16:1(9Z)/19:0cycv8c); CL(18:1(9Z)/16:1(9Z)/17:0cycw7c/16:1(9Z)); CL(18:1(9Z)/16:1(9Z)/17:0cycw7c/17:0cycw7c); CL(18:1(9Z)/16:1(9Z)/17:0cycw7c/18:1(9Z)); CL(18:1(9Z)/16:1(9Z)/18:1(9Z)/14:0); CL(18:1(9Z)/16:1(9Z)/18:1(9Z)/16:1(9Z)); CL(18:1(9Z)/16:1(9Z)/18:1(9Z)/17:0cycw7c); CL(18:1(9Z)/16:1(9Z)/18:1(9Z)/18:1(9Z)); CL(18:1(9Z)/16:1(9Z)/18:1(9Z)/19:0cycv8c); CL(18:1(9Z)/16:1(9Z)/19:0cycv8c/16:1(9Z)); CL(18:1(9Z)/16:1(9Z)/19:0cycv8c/18:1(9Z)); CL(18:1(9Z)/16:1(9Z)/19:0cycv8c/19:0cycv8c); CL(18:1(9Z)/17:0cycw7c/14:0/14:0); CL(18:1(9Z)/17:0cycw7c/14:0/17:0cycw7c); CL(18:1(9Z)/17:0cycw7c/14:0/18:1(9Z)); CL(18:1(9Z)/17:0cycw7c/17:0cycw7c/14:0); CL(18:1(9Z)/17:0cycw7c/17:0cycw7c/17:0cycw7c); CL(18:1(9Z)/17:0cycw7c/17:0cycw7c/18:1(9Z)); CL(18:1(9Z)/17:0cycw7c/17:0cycw7c/19:0cycv8c); CL(18:1(9Z)/17:0cycw7c/18:1(9Z)/14:0); CL(18:1(9Z)/17:0cycw7c/18:1(9Z)/17:0cycw7c); CL(18:1(9Z)/17:0cycw7c/19:0cycv8c/17:0cycw7c); CL(18:1(9Z)/18:1(9Z)/14:0/14:0); CL(18:1(9Z)/18:1(9Z)/14:0/15:0cyclo); CL(18:1(9Z)/18:1(9Z)/14:0/16:0); CL(18:1(9Z)/18:1(9Z)/14:0/16:1(9Z)); CL(18:1(9Z)/18:1(9Z)/14:0/17:0cycw7c); CL(18:1(9Z)/18:1(9Z)/14:0/18:1(9Z)); CL(18:1(9Z)/18:1(9Z)/14:0/19:0cycv8c); CL(18:1(9Z)/18:1(9Z)/17:0cycw7c/14:0); CL(18:1(9Z)/18:1(9Z)/17:0cycw7c/15:0cyclo); CL(18:1(9Z)/18:1(9Z)/17:0cycw7c/16:0); CL(18:1(9Z)/18:1(9Z)/17:0cycw7c/16:1(9Z)); CL(18:1(9Z)/18:1(9Z)/17:0cycw7c/17:0cycw7c); CL(18:1(9Z)/18:1(9Z)/17:0cycw7c/18:1(9Z)); CL(18:1(9Z)/18:1(9Z)/17:0cycw7c/19:0cycv8c); CL(18:1(9Z)/18:1(9Z)/18:1(9Z)/14:0); CL(18:1(9Z)/18:1(9Z)/18:1(9Z)/17:0cycw7c); CL(18:1(9Z)/18:1(9Z)/19:0cycv8c/14:0); CL(18:1(9Z)/18:1(9Z)/19:0cycv8c/15:0cyclo); CL(18:1(9Z)/18:1(9Z)/19:0cycv8c/16:0); CL(18:1(9Z)/18:1(9Z)/19:0cycv8c/16:1(9Z)); CL(18:1(9Z)/18:1(9Z)/19:0cycv8c/17:0cycw7c); CL(18:1(9Z)/19:0cycv8c/14:0/14:0); CL(18:1(9Z)/19:0cycv8c/14:0/18:1(9Z)); CL(18:1(9Z)/19:0cycv8c/14:0/19:0cycv8c); CL(18:1(9Z)/19:0cycv8c/17:0cycw7c/17:0cycw7c); CL(18:1(9Z)/19:0cycv8c/17:0cycw7c/18:1(9Z)); CL(18:1(9Z)/19:0cycv8c/18:1(9Z)/14:0); CL(18:1(9Z)/19:0cycv8c/18:1(9Z)/17:0cycw7c); CL(18:1(9Z)/19:0cycv8c/19:0cycv8c/14:0); CL(19:0/16:1(9Z)/14:0/14:0); CL(19:0/16:1(9Z)/16:0/16:0); CL(19:0/18:1(11Z)/14:0/14:0); CL(19:0/18:1(11Z)/19:0/19:0); CL(19:0cycv8c/10:0(3-OH)/10:0/10:0); CL(19:0cycv8c/12:0(3-OH)/12:0/12:0); CL(19:0cycv8c/14:0/14:0/17:0cycw7c); CL(19:0cycv8c/14:0/14:0/19:0cycv8c); CL(19:0cycv8c/14:0/17:0cycw7c/14:0); CL(19:0cycv8c/14:0/17:0cycw7c/17:0cycw7c); CL(19:0cycv8c/14:0/19:0cycv8c/14:0); CL(19:0cycv8c/15:0cyclo/14:0/15:0cyclo); CL(19:0cycv8c/15:0cyclo/14:0/19:0cycv8c); CL(19:0cycv8c/15:0cyclo/15:0cyclo/14:0); CL(19:0cycv8c/15:0cyclo/15:0cyclo/17:0cycw7c); CL(19:0cycv8c/15:0cyclo/16:0/19:0cycv8c); CL(19:0cycv8c/15:0cyclo/16:1(9Z)/19:0cycv8c); CL(19:0cycv8c/15:0cyclo/17:0cycw7c/15:0cyclo); CL(19:0cycv8c/15:0cyclo/17:0cycw7c/17:0cycw7c); CL(19:0cycv8c/15:0cyclo/18:1(9Z)/19:0cycv8c); CL(19:0cycv8c/15:0cyclo/19:0cycv8c/14:0); CL(19:0cycv8c/15:0cyclo/19:0cycv8c/15:0cyclo); CL(19:0cycv8c/15:0cyclo/19:0cycv8c/16:0); CL(19:0cycv8c/15:0cyclo/19:0cycv8c/16:1(9Z)); CL(19:0cycv8c/15:0cyclo/19:0cycv8c/18:1(9Z)); CL(19:0cycv8c/15:0cyclo/19:0cycv8c/19:0cycv8c); CL(19:0cycv8c/16:0/14:0/14:0); CL(19:0cycv8c/16:0/14:0/16:0); CL(19:0cycv8c/16:0/14:0/19:0cycv8c); CL(19:0cycv8c/16:0/16:0/14:0); CL(19:0cycv8c/16:0/16:0/17:0cycw7c); CL(19:0cycv8c/16:0/16:1(9Z)/19:0cycv8c); CL(19:0cycv8c/16:0/17:0cycw7c/16:0); CL(19:0cycv8c/16:0/17:0cycw7c/17:0cycw7c); CL(19:0cycv8c/16:0/17:0cycw7c/19:0cycv8c); CL(19:0cycv8c/16:0/18:1(9Z)/19:0cycv8c); CL(19:0cycv8c/16:0/19:0cycv8c/14:0); CL(19:0cycv8c/16:0/19:0cycv8c/16:1(9Z)); CL(19:0cycv8c/16:0/19:0cycv8c/17:0cycw7c); CL(19:0cycv8c/16:0/19:0cycv8c/18:1(9Z)); CL(19:0cycv8c/16:1(9Z)/14:0/14:0); CL(19:0cycv8c/16:1(9Z)/14:0/16:1(9Z)); CL(19:0cycv8c/16:1(9Z)/14:0/19:0cycv8c); CL(19:0cycv8c/16:1(9Z)/16:1(9Z)/14:0); CL(19:0cycv8c/16:1(9Z)/16:1(9Z)/17:0cycw7c); CL(19:0cycv8c/16:1(9Z)/17:0cycw7c/16:1(9Z)); CL(19:0cycv8c/16:1(9Z)/17:0cycw7c/17:0cycw7c); CL(19:0cycv8c/16:1(9Z)/17:0cycw7c/19:0cycv8c); CL(19:0cycv8c/16:1(9Z)/18:1(9Z)/19:0cycv8c); CL(19:0cycv8c/16:1(9Z)/19:0cycv8c/14:0); CL(19:0cycv8c/16:1(9Z)/19:0cycv8c/16:1(9Z)); CL(19:0cycv8c/16:1(9Z)/19:0cycv8c/17:0cycw7c); CL(19:0cycv8c/16:1(9Z)/19:0cycv8c/18:1(9Z)); CL(19:0cycv8c/17:0cycw7c/14:0/14:0); CL(19:0cycv8c/17:0cycw7c/14:0/17:0cycw7c); CL(19:0cycv8c/17:0cycw7c/14:0/19:0cycv8c); CL(19:0cycv8c/17:0cycw7c/17:0cycw7c/14:0); CL(19:0cycv8c/17:0cycw7c/17:0cycw7c/19:0cycv8c); CL(19:0cycv8c/17:0cycw7c/19:0cycv8c/14:0); CL(19:0cycv8c/17:0cycw7c/19:0cycv8c/17:0cycw7c); CL(19:0cycv8c/18:1(9Z)/14:0/14:0); CL(19:0cycv8c/18:1(9Z)/14:0/18:1(9Z)); CL(19:0cycv8c/18:1(9Z)/14:0/19:0cycv8c); CL(19:0cycv8c/18:1(9Z)/17:0cycw7c/17:0cycw7c); CL(19:0cycv8c/18:1(9Z)/17:0cycw7c/18:1(9Z)); CL(19:0cycv8c/18:1(9Z)/18:1(9Z)/14:0); CL(19:0cycv8c/18:1(9Z)/18:1(9Z)/17:0cycw7c); CL(19:0cycv8c/18:1(9Z)/19:0cycv8c/14:0); CL(19:0cycv8c/19:0cycv8c/14:0/14:0); CL(19:0cycv8c/19:0cycv8c/14:0/15:0cyclo); CL(19:0cycv8c/19:0cycv8c/14:0/16:0); CL(19:0cycv8c/19:0cycv8c/14:0/16:1(9Z)); CL(19:0cycv8c/19:0cycv8c/14:0/17:0cycw7c); CL(19:0cycv8c/19:0cycv8c/14:0/18:1(9Z)); CL(19:0cycv8c/19:0cycv8c/14:0/19:0cycv8c); CL(19:0cycv8c/19:0cycv8c/17:0cycw7c/14:0); CL(19:0cycv8c/19:0cycv8c/17:0cycw7c/16:0); CL(19:0cycv8c/19:0cycv8c/17:0cycw7c/16:1(9Z)); CL(19:0cycv8c/19:0cycv8c/17:0cycw7c/17:0cycw7c); CL(19:0cycv8c/19:0cycv8c/19:0cycv8c/14:0); CL(19:0cycw8c/10:0/10:0/10:0); CL(19:iso/10:0(3-OH)/10:0/10:0); CL(19:iso/12:0(3-OH)/12:0/12:0); CL(19:iso/14:0(3-OH)/14:0/14:0); CL(19:iso/14:0/14:0/14:0); CL(19:iso/19:0cycv8c/19:0/19:0); Ethanolamine; Hydrogen ion; PE(10:0/10:0); PE(10:0/17:0cycw7c); PE(12:0(3-OH)/12:0(3-OH)); PE(12:0(3-OH)/12:0); PE(12:0(3-OH)/17:0cycw7c); PE(12:0/12:0(3-OH)); PE(12:0/12:0); PE(12:0/17:0cycw7c); PE(14:0(3-OH)/14:0(3-OH)); PE(14:0(3-OH)/14:0); PE(14:0(3-OH)/16:0); PE(14:0(3-OH)/16:1(9Z)); PE(14:0(3-OH)/17:0cycw7c); PE(14:0(3-OH)/18:1(9Z)); PE(14:0(3-OH)/19:0cycv8c); PE(14:0/14:0(3-OH)); PE(14:0/14:0); PE(14:0/15:0); PE(14:0/16:0); PE(14:0/16:1(9Z)); PE(14:0/17:0cycw7c); PE(14:0/18:1(9Z)); PE(14:0/19:iso); PE(15:0/14:0(3-OH)); PE(15:0/14:0); PE(15:0/15:0); PE(15:0/16:0); PE(15:0/16:1(9Z)); PE(15:0/17:0cycw7c); PE(15:0/18:1(9Z)); PE(15:0/19:iso); PE(15:0cyclo/14:0(3-OH)); PE(15:0cyclo/19:iso); PE(16:0/12:0); PE(16:0/14:0); PE(16:0/14:1(9Z)); PE(16:0/15:0); PE(16:0/16:0); PE(16:0/16:1(9Z)); PE(16:0/18:0); PE(16:0/18:1(11Z)); PE(16:0/18:1(9Z)); PE(16:0/19:0cycw8c); PE(16:1(9Z)/10:0); PE(16:1(9Z)/12:0); PE(16:1(9Z)/14:0(3-OH)); PE(16:1(9Z)/14:0); PE(16:1(9Z)/15:0); PE(16:1(9Z)/16:0); PE(16:1(9Z)/16:1(9Z)); PE(16:1(9Z)/17:0); PE(16:1(9Z)/18:1(9Z)); PE(16:1(9Z)/19:0); PE(16:1(9Z)/19:iso); PE(17:0/14:0); PE(17:0/16:0); PE(17:0/16:1(9Z)); PE(17:0/18:1(11Z)); PE(17:0/19:0); PE(17:0cycw7c/10:0(3-OH)); PE(17:0cycw7c/12:0); PE(17:0cycw7c/14:0(3-OH)); PE(17:0cycw7c/16:1(9Z)); PE(17:0cycw7c/17:0cycw7c); PE(17:0cycw7c/18:1(9Z)); PE(17:0cycw7c/19:0cycv8c); PE(17:0cycw7c/19:iso); PE(18:0/10:0); PE(18:0/12:0); PE(18:0/16:0); PE(18:0/17:0cycw7c); PE(18:0/18:0); PE(18:1(11Z)/10:0); PE(18:1(11Z)/12:0); PE(18:1(11Z)/17:0); PE(18:1(11Z)/19:0); PE(18:1(9Z)/14:0); PE(18:1(9Z)/15:0); PE(18:1(9Z)/15:0cyclo); PE(18:1(9Z)/16:0); PE(18:1(9Z)/16:1(9Z)); PE(18:1(9Z)/17:0cycw7c); PE(18:1(9Z)/18:0); PE(18:1(9Z)/18:1(9Z)); PE(18:1(9Z)/19:iso); PE(19:0/16:0); PE(19:0/17:0); PE(19:0/19:0); PE(19:0cycv8c/14:0(3-OH)); PE(19:0cycv8c/14:0); PE(19:0cycv8c/16:0); PE(19:0cycv8c/16:1(9Z)); PE(19:0cycv8c/17:0cycw7c); PE(19:0cycv8c/19:0cycv8c); PE(19:0cycv8c/19:iso); PE(19:0cycw8c/10:0); PE(19:0cycw8c/17:0cycw7c); PE(19:iso/15:0); PE(19:iso/15:0cyclo); PE(19:iso/16:0); PE(19:iso/16:1(9Z)); PE(19:iso/18:1(9Z)); PE(19:iso/19:0cycv8c); PE(19:iso/19:iso); PE(22:5(7Z,10Z,13Z,16Z,19Z)/18:2(9Z,12Z)); PG(10:0(3-OH)/17:0cycw7c); PG(10:0/10:0); PG(12:0/12:0); PG(14:0(3-OH)/10:0(3-OH)); PG(14:0(3-OH)/15:0); PG(14:0(3-OH)/15:0cyclo); PG(14:0(3-OH)/17:0cycw7c); PG(14:0(3-OH)/18:1(9Z)); PG(14:0(3-OH)/19:iso); PG(14:0/14:0); PG(14:0/16:0); PG(14:0/16:1(9Z)); PG(14:0/17:0cycw7c); PG(14:0/18:1(11Z)); PG(14:0/19:iso); PG(15:0/14:0(3-OH)); PG(15:0/16:1); PG(15:0/17:0cycw7c); PG(15:0/19:iso); PG(15:0cyclo/14:0(3-OH)); PG(15:0cyclo/19:iso); PG(16:0/14:0); PG(16:0/16:0); PG(16:0/16:1(9Z)); PG(16:0/17:0); PG(16:0/17:0cycw7c); PG(16:0/18:0); PG(16:0/18:1(9Z)); PG(16:0/19:0cycw8c); PG(16:0/19:iso); PG(16:1(9Z)/14:0); PG(16:1(9Z)/16:0); PG(16:1(9Z)/16:1(9Z)); PG(16:1(9Z)/17:0); PG(16:1(9Z)/17:0cycw7c); PG(16:1(9Z)/18:1(9Z)); PG(16:1(9Z)/19:0); PG(16:1(9Z)/19:iso); PG(17:0/16:1(9Z)); PG(17:0/17:0); PG(17:0/18:1(11Z)); PG(17:0/19:0); PG(17:0cycw7c/12:0(3-OH)); PG(17:0cycw7c/14:0(3-OH)); PG(18:0/18:0); PG(18:1(11Z)/16:1(9Z)); PG(18:1(11Z)/17:0); PG(18:1(9Z)/14:0(3-OH)); PG(18:1(9Z)/14:0); PG(18:1(9Z)/16:0); PG(18:1(9Z)/16:1(9Z)); PG(18:1(9Z)/18:1(9Z)); PG(18:1(9Z)/19:0cycv8c); PG(18:1(9Z)/19:iso); PG(18:2(9Z,12Z)/18:2(9Z,12Z)); PG(19:0/16:1(9Z)); PG(19:0/18:1(11Z)); PG(19:0/19:0); PG(19:0cycv8c/10:0(3-OH)); PG(19:0cycv8c/12:0(3-OH)); PG(19:0cycv8c/14:0(3-OH)); PG(19:0cycv8c/14:0); PG(19:0cycv8c/15:0cyclo); PG(19:0cycv8c/16:0); PG(19:0cycv8c/16:1(9Z)); PG(19:0cycv8c/18:1(9Z)); PG(19:0cycv8c/19:iso); PG(19:iso/10:0(3-OH)); PG(19:iso/12:0(3-OH)); PG(19:iso/14:0); PG(19:iso/15:0); PG(19:iso/15:0cyclo); PG(19:iso/16:1(9Z)); PG(19:iso/17:0cycw7c); PG(19:iso/18:1(9Z)); PG(19:iso/19:0cycv8c); PS(15:0/19:iso); PS(16:0/17:0); PS(16:1(9Z)/14:0); PS(19:iso/19:iso)